15-deoxy-delta(12,14)-prostaglandin J2
Canis lupus familiaris, Comparative Toxicogenomics Database, MeSH C097240

15-deoxy-delta(12,14)-prostaglandin J2 results in increased expression of protein:
- HIF1A (PMID 17658243)
